# ICAM3
Organism: Homo sapiens
Protein name: Intercellular adhesion molecule 3

Receptors in cell-cell communication lists:
CLEC4M (C-type lectin domain family 4 member M): listed by CellPhoneDB (via LIANA), CellPhoneDB v5, CellTalkDB, ConnectomeDB2025, LIANA consensus, LRdb, NicheNet v2, OmniPath ligrecextra, Ramilowski 2015, connectomeDB2020, iTALK; Adhesion by ICAM; ligand-receptor; plasma membrane ligand; literature supported; PMID 15795245, 11257134
ITGAL (Integrin alpha-L): listed by CellTalkDB, Cellinker (via LIANA), ConnectomeDB2025, LIANA consensus, LRdb, NicheNet v1, NicheNet v2, OmniPath ligrecextra, Ramilowski 2015, connectomeDB2020, iTALK; plasma membrane ligand; literature supported; PMID 15728350, 11353828, 7822326, 7905020, 17145710
ITGB2 (Integrin beta-2): listed by CellTalkDB, Cellinker (via LIANA), ConnectomeDB2025, LRdb, NicheNet v1, NicheNet v2, OmniPath ligrecextra, Ramilowski 2015, connectomeDB2020, iTALK; plasma membrane ligand; literature supported; stimulation; PMID 15728350, 11353828, 7822326, 7905020
ITGAD (Integrin alpha-D): listed by CellTalkDB, Cellinker (via LIANA), ConnectomeDB2025, LRdb, NicheNet v2, OmniPath ligrecextra, Ramilowski 2015, connectomeDB2020, iTALK; plasma membrane ligand; literature supported; PMID 8777714
CD209 (CD209 antigen): listed by CellPhoneDB v5, CellTalkDB, ConnectomeDB2025, NicheNet v2, connectomeDB2020; Adhesion by ICAM; ligand-receptor; plasma membrane ligand; PMID 15795245
ITGAD+ITGB2: listed by CellPhoneDB (via LIANA), LIANA consensus
ITGB2+ITGAD: listed by CellPhoneDB v5, ICELLNET v2; Adhesion by ICAM; ligand-receptor; Cell adhesion; PMID 8777714
ITGB2+ITGAL: listed by CellPhoneDB v5, ICELLNET v2; Adhesion by ICAM; ligand-receptor; Cell adhesion; PMID 10427988